Enzyme: trans-2-enoyl-CoA reductase (NADPH)
EC 1.3.1.38
Class: Oxidoreductases > Acting on the CH-CH group of donors > With NAD+ or NADP+ as acceptor
Systematic name: acyl-CoA:NADP+ trans-2-oxidoreductase
Also called: NADPH-dependent trans-2-enoyl-CoA reductase; reductase, trans-enoyl coenzyme A; trans-2-enoyl-CoA reductase (NADPH2)

## Reaction
  acyl-CoA + NADP+ = trans-2,3-dehydroacyl-CoA + NADPH + H+

## Reactions in KEGG
  Palmitoyl-CoA + NADP+ <=> trans-Hexadec-2-enoyl-CoA + NADPH + H+ (R01278)
  Octanoyl-CoA + NADP+ <=> trans-Oct-2-enoyl-CoA + NADPH + H+ (R03776)
  Lauroyl-CoA + NADP+ <=> 2-trans-Dodecenoyl-CoA + NADPH + H+ (R03856)
  Tetradecanoyl-CoA + NADP+ <=> trans-Tetradec-2-enoyl-CoA + NADPH + H+ (R03989)
  Decanoyl-CoA + NADP+ <=> trans-Dec-2-enoyl-CoA + NADPH + H+ (R04753)
  trans-Hex-2-enoyl-CoA + NADPH + H+ <=> Hexanoyl-CoA + NADP+ (R06985)
  Acyl-CoA + NADP+ <=> trans-2,3-Dehydroacyl-CoA + NADPH + H+ (R07162)

## Substrates
  acyl-CoA; NADP+

## Products
  trans-2,3-dehydroacyl-CoA; NADPH; H+

## Pathways
  Fatty acid elongation (map00062)
  Metabolic pathways (map01100)

## Comment
  Not identical with EC 1.3.1.37 cis-2-enoyl-CoA reductase (NADPH) [cf. EC 1.3.1.8 acyl-CoA dehydrogenase (NADP+)].

## Orthologs
  peroxisomal trans-2-enoyl-CoA reductase (PECR, K07753): human PECR
  mitochondrial enoyl-[acyl-carrier protein] reductase / trans-2-enoyl-CoA reductase (MECR, NRBF1, K07512): human MECR; budding yeast ETR1; Arabidopsis AT3G45770

## History
  EC 1.3.1.38 created 1986

## References
  Mizugaki M et al. Studies on the metabolism of unsaturated fatty acids. IX. Stereochemical studies of the reaction catalyzed by trans-2-enoyl-coenzyme A reductase of Escherichia coli. J Biochem (Tokyo) 92:1649-54 (1982) PMID:6759504
